Organism: Salmonella newport (strain SL254)

Member: Anaerobic nitric oxide reductase transcription regulator NorR, gene norR (SNSL254_A3041), UniProt B4T3B0
  Function: Required for the expression of anaerobic nitric oxide (NO) reductase, acts as a transcriptional activator for at least the norVW operon. Activation also requires sigma-54.
  Evidence for the pathway: by sequence model
Member: Nitric oxide reductase FlRd-NAD(+) reductase, gene norW (SNSL254_A3043), UniProt B4T3B2, EC 1.18.1.-
  2 reduced [nitric oxide reductase rubredoxin domain] + NAD(+) + H(+) = 2 oxidized [nitric oxide reductase rubredoxin domain] + NADH [RHEA:42960]
  Cofactors: FAD
  Location: Cytoplasm
  Function: One of at least two accessory proteins for anaerobic nitric oxide (NO) reductase. Reduces the rubredoxin moiety of NO reductase.
  Evidence for the pathway: by sequence model

Pathway: nitric oxide reduction (nitrogen metabolism) in Salmonella newport (strain SL254).
